Organism: Homo sapiens
Source: UniProt location, features

Members (643):
- A6NDX4, A6NNC1, ABHD12, ABTB3, ACBD5, ADCK2, ADCK5, ADIG, ALDH3A2, ALG1, ALG11, ALG14, ALG2, ALG5, ANKAR, ANKRD46, ANTKMT, APCDD1L, APOO, APRG1, ARB2BP, AREG, ARFGEF3, ARIH2OS, ARLN, ARMC10, ARMCX1, ARMCX2, ARMCX3, ARMCX4, ARMCX6, ARMH3, ASPRV1, ATAD1, ATAD3A, ATP5MF, ATP5MJ, ATP5MK, ATP6AP1L, ATPSCKMT, ATRAID, AVL9, BAK1, BAX, BCL2, BCL2L13, BCS1L, BEAN1, BIK, BLTP1
- BNIP3, BNIP3L, BOK, C10orf105, C14orf132, C16orf54, C17orf78, C18orf15, C19orf12, C1orf115, C1orf159, C1orf162, C1orf185, C1orf43, C20orf141, C2CD2, C2CD2L, C2orf74, C2orf92, C3orf18, C3orf20, C3orf33, C3orf80, C6orf50, C9orf57, CALY, CATSPERB, CCDC107, CCDC136, CCDC163, CCDC167, CCDC168, CCDC188, CCDC25, CCDC90B, CDC14C, CDCP1, CDHR1, CDKAL1, CDON, CDRT15L2, CEBPZOS, CFAP65, CFAP95, CISD2, CLCA4, CLEC2L, CLIC1, CLIC2, CLIC3
- CLIC4, CLIC5, CLIC6, CNPPD1, CNST, COA1, COA3, COLCA1, COQ8A, COQ8B, COX14, COX16, COX4I1, COX4I2, COX6A1, COX6A2, COX6C, COX7A1, COX7A2, COX7A2L, COX7B, COX7B2, COX7C, COX8A, COX8C, CSMD2, CTAGE1, CTAGE15, CTAGE4, CTAGE6, CTAGE8, CTAGE9, CTDNEP1, CTXN1, CTXN2, CTXN3, CTXND1, CTXND2, CYB5R1, CYBC1, CYC1, CYP20A1, CYP26C1, CYP3A4, CYP46A1, CYP4F11, CYP4F3, CYP4F8, CYP4V2, CYP4X1
- CYP51A1, CYP7A1, CYP8B1, CYSTM1, DCD, DDRGK1, DENND5B, DGKE, DHCR24, DHODH, DNAJB12, DNAJB14, DNAJC15, DNAJC18, DNAJC30, DNAJC4, DYNAP, EEF1AKMT4-ECE2, ELAPOR1, ELFN2, ENPP5, EPHX3, ERLN, ERVFC1, ERVK-25, ERVK-7, ERVK13-1, ERVPABLB-1, ERVS71-1, EVA1A, EVA1B, EVC, EXD2, FAAH, FAAH2, FAM118A, FAM151A, FAM156A, FAM162A, FAM162B, FAM163A, FAM163B, FAM200A, FAM210A, FAM234B, FAM241A, FAM241B, FAR1, FAR2, FAXC
- FBXW7-AS1, FCMR, FER1L5, FER1L6, FIS1, FKBP11, FLRT1, FLRT2, FLRT3, FMO1, FMO2, FMO3, FMO4, FMO6P, FNDC3A, FNDC3B, FNDC5, FNDC9, FOXRED1, FRMD3, FRMD5, GAFA1, GAPT, GK, GLIPR1, GLIPR1L2, GP6, GPX8, GRAMD1A, GRAMD1B, GRAMD1C, GRAMD2A, GREB1, GREB1L, GTSCR1, HECTD4, HERPUD2, HILPDA, HLA-C, HLA-H, HRCT1, HRK, HSD17B7, HSD3B1, HSD3B2, HTRA2, IFITM1, IGDCC3, IGHG1, IGHG2
- IGHG3, IGHG4, IGSF23, IGSF8, IKBIP, ILVBL, IMMP2L, IMMT, INAFM1, INAFM2, INTS1, INTS2, IRAG1, ISLR2, IYD, KCNE2, KCNE4, KIAA0040, KIAA1549L, KLHDC7A, KLRG2, LASP1NB, LCTL, LDLRAD1, LDLRAD4, LEMD1, LETM1, LETM2, LETMD1, LINC00052, LINC00301, LINC00596, LINC00862, LMAN1, LMAN2, LMTK3, LRAT, LRBA, LRCH4, LRRC24, LRRC3, LRRC3B, LRRC3C, LRRC4B, LRRC52, LRRC53, LRRC55, LRRC70, LSMEM1, LSMEM2
- LST1, LYSMD3, LYSMD4, MAJIN, MANBAL, MAVS, MCL1, METTL25B, MGAM2, MIA2, MIA3, MICOS10, MICOS13, MIEF1, MIEF2, MIGA1, MINAR2, MIR17HG, MISFA, MRAP, MRAP2, MRLN, MT-ATP8, MTCL3, MTDH, MTLN, MUC17, MUC22, MUC3A, MUC3B, MUC4, MXRA7, MYMX, MYO9A, MYRF, MYRFL, NAT14, NAT8L, NCLN, NDUFA3, NDUFA4, NDUFB11, NECTIN3, NFXL1, NPDC1, NPIPB11, NPIPB12, NPIPB13, NPIPB3, NPIPB4
- NPIPB5, NRAC, NSDHL, NUP210L, NXPE2, OMA1, OPA1, OSBPL5, OSBPL8, PAM, PCDHB18P, PCSK4, PDZD8, PDZK1IP1, PEAR1, PET100, PEX11B, PEX14, PGAM5, PGRMC1, PGRMC2, PIGA, PIGBOS1, PINK1, PKHD1L1, PLAAT1, PLAAT2, PLAAT3, PLAAT4, PLD5, PLD6, PLN, PLXND1, PMEPA1, PNLDC1, PNPLA8, POM121, POM121C, PPP1R3A, PPP1R3F, PREB, PRNP, PRRT2, PRSS8, PRTG, PSD2, PTGES2, PTGIS, PTPRCAP, PTRH2
- Q8N9W7, Q9H354, Q9N2J8, Q9N2K0, QSOX1, QSOX2, RDH10, RDH16, REELD1, RELL2, RGSL1, RHEX, RIC3, RMDN2, RMDN3, RNF122, RNF128, RNF133, RNF144A, RNF144B, RNF148, RNF149, RNF152, RNF167, RNF180, RNF217, RNF222, RNF223, RNF225, RNF24, RNF32-DT, ROBO1, ROMO1, RPP38-DT, RPRM, RPRML, RRP12, RTP5, RUSF1, SCAI, SCART1, SCIMP, SCO1, SCO2, SEC61B, SEC61G, SEL1L3, SELENOK, SELENOS, SELENOT
- SERAC1, SERP1, SERP2, SERTM1, SERTM2, SGCE, SHISAL2B, SIGLECL1, SIGMAR1, SLC27A1, SLC27A3, SLC35A4, SLC51B, SLFN12L, SLN, SMCO1, SMCO2, SMCO3, SMCO4, SMDT1, SMIM10, SMIM11, SMIM12, SMIM13, SMIM14, SMIM15, SMIM17, SMIM18, SMIM19, SMIM2, SMIM20, SMIM21, SMIM22, SMIM24, SMIM26, SMIM27, SMIM28, SMIM29, SMIM3, SMIM31, SMIM32, SMIM33, SMIM34, SMIM35, SMIM36, SMIM38, SMIM39, SMIM40, SMIM41, SMIM42
- SMIM43, SMIM44, SMIM45, SMIM46, SMIM47, SMIM5, SMIM8, SMPD4, SNN, SNORC, SNPH, SPAAR, SPATA25, SPATA31A1, SPATA31A3, SPATA31A5, SPATA31A6, SPATA31A7, SPATA31C1, SPATA31C2, SPATA31D1, SPATA31D3, SPATA31D4, SPATA31E1, SPATA31F1, SPATA31F3, SPATA31J1, SPATA9, SPEM1, SPEM2, SPEM3, SPRING1, SPTLC1, SPTLC2, SPTLC3, SRPRB, SSMEM1, STMP1, STRIT1, STYK1, SUN3, SUN5, SUSD3, SYNE2, SYT1, SYT10, SYT11, SYT12, SYT13, SYT2
- SYT3, SYT4, SYT5, SYT6, SYT7, SYT9, TANGO6, TBC1D9B, TCP11, TENM1, TENM2, TENM3, TENM4, TEX28, TEX29, TEX38, TEX46, TGFBR3L, TIMM21, TIMM50, TMCO2, TMCO5A, TMCO5B, TMEM102, TMEM106A, TMEM183A, TMEM183BP, TMEM191A, TMEM191B, TMEM191C, TMEM219, TMEM233, TMEM30CP, TMEM52, TMEM53, TMEM9B, TMPRSS12, TMX3, TNFSF12, TOMM20, TOMM20L, TOMM22, TOMM5, TOMM7, TOMM70, TOMT, TOR1AIP1, TOR1AIP2, TOR4A, TPSG1
- TRARG1, TRIM13, TRIM59, TRIQK, TSNARE1, TTTY13, TUNAR, TXNDC11, UGT1A1, UGT1A10, UGT1A3, UGT1A4, UGT1A5, UGT1A6, UGT1A7, UGT1A8, UGT1A9, UGT2A1, UGT2B10, UGT2B11, UGT2B15, UGT2B17, UGT2B28, UGT2B4, UGT2B7, UGT8, UQCC3, UQCC4, UQCC5, UQCR10, UQCR11, UQCRFS1, UQCRFS1P1, UQCRQ, USP19, VOPP1, VPS35L, VSIG10L2, VSTM1, WBP1L, YWHAH-AS1, ZFPL1, ZNF593OS

Category: Single-pass membrane protein